RAB7A: pathway-derived functional interactions
Reactome functional interaction network. Organism: Homo sapiens.

RAB7A acts on [activation] CDH1, CTNNB1, CXCL8, CXCR2.
RAB7A is acted on by [activation] TBC1D15, TBC1D2.
RAB7A is acted on by [catalysis] CCZ1B, MON1A.
RAB7A is functionally linked, without direction, to [same complex] CHM, CHML, GDI1, GDI2, OSBPL1A, RILP.
RAB7A is functionally linked, without direction, to [same reaction] HGS.
RAB7A is functionally linked, without direction, to [shared input] ACTR10, ACTR1A, ACTR1B, CAPZA1, CAPZA2, CAPZA3, CAPZB, CENPE, DCTN1, DCTN2, DCTN3, DCTN4, DCTN5, DCTN6, DYNC1H1, DYNC1I1, DYNC1I2, DYNC1LI1, DYNC1LI2, DYNLL1, DYNLL2, HLA-DPA1, HLA-DPB1, HLA-DQA1, HLA-DQA2, HLA-DQB1, HLA-DQB2, HLA-DRA, HLA-DRB1, HLA-DRB3, HLA-DRB4, HLA-DRB5, KIF11, KIF15, KIF18A, KIF22, KIF23, KIF26A, KIF2A, KIF2B, KIF2C, KIF3A, KIF3B, KIF3C, KIF4A, KIF4B, KIF5A, KIFAP3, KLC1, KLC2, RACGAP1, SPTBN2.